RHEA:53352: tRNA-dihydrouridine(20a/20b) synthase [NAD(P)(+)]

Enzyme classification: EC 1.3.1.90, tRNA-dihydrouridine(20a/20b) synthase [NAD(P)(+)]
Equation: 5,6-dihydrouridine(20b) in tRNA + NAD(+) = uridine(20b) in tRNA + NADH + H(+)
Participants:
- 5,6-dihydrouridine(20b) in tRNA: GENERIC:13538; reactive part 5,6-dihydrouridine 5'-phosphate residue (CHEBI:74443, position 20b)
- NAD(+) [NAD(1−)]: CHEBI:57540; formula C21H26N7O14P2, charge -1; SMILES NC(=O)c1ccc[n+]([C@@H]2O[C@H](COP(=O)([O-])OP(=O)([O-])OC[C@H]3O[C@@H](n4cnc5c(N)ncnc54)[C@H](O)[C@@H]3O)[C@@H](O)[C@H]2O)c1
- uridine(20b) in tRNA: GENERIC:13537; reactive part UMP residue (CHEBI:65315, position 20b)
- NADH [NADH(2−)]: CHEBI:57945; formula C21H27N7O14P2, charge -2; SMILES NC(=O)C1=CN([C@@H]2O[C@H](COP(=O)([O-])OP(=O)([O-])OC[C@H]3O[C@@H](n4cnc5c(N)ncnc54)[C@H](O)[C@@H]3O)[C@@H](O)[C@H]2O)C=CC1
- H(+) [hydron]: CHEBI:15378; formula H, charge 1; SMILES [H+]
Reaction SMILES (left to right): *O[C@H]1[C@@H](O)[C@H](N2CCC(=O)NC2=O)O[C@@H]1COP(*)(=O)[O-].NC(=O)C1=CC=C[N+]([C@@H]2O[C@H](COP(=O)([O-])OP(=O)([O-])OC[C@H]3O[C@@H](N4C=NC5=C4N=CN=C5N)[C@H](O)[C@@H]3O)[C@@H](O)[C@H]2O)=C1>>*O[C@H]1[C@@H](O)[C@H](N2C=CC(=O)NC2=O)O[C@@H]1COP(*)(=O)[O-].NC(=O)C1=CN([C@@H]2O[C@H](COP(=O)([O-])OP(=O)([O-])OC[C@H]3O[C@@H](N4C=NC5=C4N=CN=C5N)[C@H](O)[C@@H]3O)[C@@H](O)[C@H]2O)C=CC1.[H+]
Status: approved, chemically balanced.
Gene Ontology function: GO:0102267 tRNA-dihydrouridine20b synthase activity
Cross-references: MetaCyc RXN-12476
Specific form of: a 5,6-dihydrouridine in tRNA + NAD(+) = a uridine in tRNA + NADH + H(+) (RHEA:54452)

Enzymes curated in Swiss-Prot (4 proteins, 4 organisms):
- Saccharomyces cerevisiae (strain ATCC 204508 / S288c) (Baker's yeast): DUS4, tRNA-dihydrouridine(20a/20b) synthase [NAD(P)+] (Q06063; physiological direction right-to-left; experimental; PMID:14970222)
- Homo sapiens (Human): DUS4L, tRNA-dihydrouridine(20a/20b) synthase [NAD(P)+]-like (O95620; physiological direction right-to-left; by similarity)
- Mus musculus (Mouse): Dus4l, tRNA-dihydrouridine(20a/20b) synthase [NAD(P)+]-like (Q32M08; physiological direction right-to-left; by similarity)
- Schizosaccharomyces pombe (strain 972 / ATCC 24843) (Fission yeast): dus4, tRNA-dihydrouridine(20a/20b) synthase [NAD(P)+] (O74553; physiological direction right-to-left; by similarity)

Literature: PMID:22123979, PMID:14970222
